fgf16 (ZFIN:ZDB-GENE-060427-3)
Organism: Danio rerio
Type: Gene Ontology causal activity model

Annotated activities:
- fgf16 acts causally upstream of or within forebrain development [mutant phenotype: PMID 25357195]
- fgf16 acts causally upstream of or within oligodendrocyte differentiation [mutant phenotype: PMID 25357195]
- fgf16 acts causally upstream of or within cell proliferation in forebrain [mutant phenotype: PMID 25357195]
- fgf16 acts causally upstream of or within pectoral fin development [mutant phenotype: PMID 25333065]
- fgf16 acts causally upstream of or within pectoral fin morphogenesis [mutant phenotype: PMID 16815307]
- fgf16 acts causally upstream of or within cell population proliferation [mutant phenotype: PMID 16815307]
- fgf16 acts causally upstream of or within subpallium development [mutant phenotype: PMID 25357195]
- fgf16 acts causally upstream of or within GABAergic neuron differentiation [mutant phenotype: PMID 25357195]
- fgf16 acts causally upstream of or within cell proliferation in midbrain [mutant phenotype: PMID 25357195]
- fgf16 acts causally upstream of or within diencephalon development [mutant phenotype: PMID 25357195]